IgD - Ig lambda 6 immunoglobulin complex, constant regions
Organism: Homo sapiens
Complex Portal accession: CPX-6909
Also called: IgD antibody complex
Assembly: Heterotetramer

Membrane-bound or secreted glycoprotein produced by B lymphocytes. In the recognition phase of humoral immunity, the membrane-bound immunoglobulins serve as receptors which, upon binding of a specific antigen, trigger the clonal expansion and differentiation of B lymphocytes into immunoglobulin-secreting plasma cells. Secreted immunoglobulins (also known as antibodies) mediate the effector phase of humoral immunity, which results in the elimination of bound antigens. IgD is the major antigen receptor isotype on the surface of most peripheral B-cells, where it is coexpressed with IgM. IgM and IgD molecules present on B cells have identical V regions and antigen-binding sites.

Properties: Immunoglobulins consist of two heavy (H) and two light (L) chain subunits. All subunits both contain extracellular constant and variable domains; the variable domains are omitted from this entry as they are unique to each B cell. The antigen binding site is formed by three regions of sequence variability (the complementarity determining regions, or CDRs) of one heavy chain pairing with the three CDRs of its associated light chain. The variable domains are assembled by a process called V-(D)-J rearrangement and can then be subjected to somatic hypermutations which, after exposure to antigen and selection, allow affinity maturation for a particular antigen. Thus, each immunoglobulin has two antigen binding sites with remarkable affinity for a specific antigen.

Gene Ontology: plasma membrane (GO:0005886); adaptive immune response (GO:0002250); antigen binding (GO:0003823); immunoglobulin receptor binding (GO:0034987); IgD immunoglobulin complex (GO:0071738); B cell receptor signaling pathway (GO:0050853); extracellular space (GO:0005615)

Components:
IGHD (Immunoglobulin heavy constant delta, UniProt P01880), 2 copies
IGLC6 (Immunoglobulin lambda constant 6, UniProt P0CF74), 2 copies

Reactome: R-HSA-983674
Evidence: biological system reconstruction evidence based on inference from background scientific knowledge used in manual assertion (ECO:0005547)
References: PMID 20176268